CDT1 (chromatin licensing and DNA replication factor 1)
Signalling relations curated in SPIKE. Organism: Homo sapiens.

Upstream: E2F2 activates (+) CDT1 by transcription regulation. Generated from Curie catalysis cre1026 and reaction () [Calzone 2008, PMID 18319725]
Upstream: E2F3 activates (+) CDT1 by transcription regulation. Generated from Curie catalysis cre1060 and reaction () [Calzone 2008, PMID 18319725]
Upstream: E2F4 inhibits (-) CDT1 by transcription regulation. Generated from Curie catalysis cre1119 and reaction (re1119) [Calzone 2008, PMID 18319725]
Upstream: E2F1 activates (+) CDT1 by transcription regulation. Generated from Curie catalysis cre928 and reaction () [Yoshida 2004, PMID 14990995] [Liontos 2009, PMID 19541929] [Calzone 2008, PMID 18319725]
Upstream: E2F4 activates (+) CDT1 by transcription regulation. Generated from Curie catalysis cre1105 and reaction () [Yoshida 2004, PMID 14990995] [Calzone 2008, PMID 18319725]
Upstream: DDB1-CUL4A inhibits (-) CDT1 by ubiquitination [Lovejoy 2006, PMID 16940174]
Upstream: CDT2-CUL4A inhibits (-) CDT1 by ubiquitination [Havens 2009, PMID 19595719]
Upstream: SCF-SKP2 inhibits (-) CDT1 by dephosphorylation [Hannah 2009, PMID 19231300]
Upstream: PCNA activates (+) the regulation of CDT1 by DDB1-CUL4A by physical interaction, acting on CDT1 [Hannah 2009, PMID 19231300] [Senga 2006, PMID 16407252]
Interacts with: GMNN (Y2H) [PMID 15232106, 17145710]; CDC6 (Y2H) [PMID 15232106, 17145710]; CCNA2 (Y2H) [PMID 17145710]; CDK2 (Y2H) [PMID 17145710]; HAUS1 [PMID 15232106]; ORC2 [PMID 15232106]; ORC1 [PMID 15232106]; PCNA (IP) [PMID 16407252, 16482215]; CCNA1 (Y2H) [PMID 17145710]; CDK1 (Y2H) [PMID 17145710]; SKP2 (Y2H) [PMID 17145710]